EC 2.6.1.19: 4-aminobutyrate-2-oxoglutarate transaminase (BRENDA) (part 5 of 5)

Juncosa, J.I.; Takaya, K.; Le, H.V.; Moschitto, M.J.; Weerawarna, P.M.; Mascarenhas, R.; Liu, D.; Dewey, S.L.; Silverman, R.B. Design and mechanism of (S)-3-amino-4-(difluoromethylenyl)cyclopent-1-ene-1-carboxylic acid, a highly potent gamma-aminobutyric acid aminotransferase inactivator for the treatment of addiction (2018), J. Am. Chem. Soc., 140, 2151-2164 .
Organisms: Rattus norvegicus, Sus scrofa
Protein: Abat (P50554) [Rattus norvegicus]; ABAT (P80147) [Sus scrofa]
Reaction and mechanism: 4-aminobutanoate + 2-oxoglutarate = succinate semialdehyde + L-glutamate (catalytic mechanism of GABA-AT for degradation of GABA into succinic semialdehyde, overview) [Sus scrofa, Rattus norvegicus]
Natural substrates and products: 4-aminobutanoate + 2-oxoglutarate -> succinate semialdehyde + L-glutamate [Sus scrofa, Rattus norvegicus]
Cofactors: pyridoxal 5'-phosphate (PLP, dependent on) [Sus scrofa, Rattus norvegicus]
Inhibitors (-): (1S,3S)-3-amino-4-difluoromethylenyl-1-cyclopentanoic acid (i.e. CPP-115, high inhibition of GABA-AT. Potential mechanism of inactivation of GABA-AT by CPP-115, overview. CPP-115 has been designed to inactivate GABA-AT via a Michael addition mechanism that would lead to a covalent adduct with the enzyme, similar to that with vigabatrin. But it is discovered from the crystal structure of GABAT inactivated by CPP-115 that the enzyme forms a noncovalent, tightly bound complex with CPP-115 via strong electrostatic interactions between the two carboxylate groups in the resulting metabolite with Arg192 and Arg445 in the active site. Inactivation is initiated by Schiff base formation between CPP-115 and the lysine-bound PLP, followed by gamma-proton removal and tautomerization, resulting in a highly reactive Michael acceptor. Before Lys329 can attack this Michael acceptor, catalytic hydrolysis of the difluoromethylenyl group occurs, leading to the PLP-bound dicarboxylate metabolite, which elicits a conformational change in the enzyme and tightly binds to Arg192 and Arg445 via electrostatic interactions. Molecular dynamic simulations and computer modeling indicate a movement of the difluoromethylenyl group of the Michael acceptor away from Lys329 upon enzyme-catalyzed tautomerization, leaving it too far away from Lys329 for nucleophilic attack. The enzyme catalyzes its hydrolysis instead) [Rattus norvegicus]; (1S,3S)-3-amino-4-difluoromethylenyl-1-cyclopentanoic acid (i.e. CPP-115, high inhibition of GABA-AT. Potential mechanism of inactivation of GABA-AT by CPP-115, overview. CPP-115 has been designed to inactivate GABA-AT via a Michael addition mechanism that would lead to a covalent adduct with the enzyme, similar to that with vigabatrin. But it is discovered from the crystal structure of GABAAT inactivated by CPP-115 that the enzyme forms a noncovalent, tightly bound complex with CPP-115 via strong electrostatic interactions between the two carboxylate groups in the resulting metabolite with Arg192 and Arg445 in the active site. Inactivation is initiated by Schiff base formation between CPP-115 and the lysine-bound PLP, followed by gamma-proton removal and tautomerization, resulting in a highly reactive Michael acceptor. Before Lys329 can attack this Michael acceptor, catalytic hydrolysis of the difluoromethylenyl group occurs, leading to the PLP-bound dicarboxylate metabolite, which elicits a conformational change in the enzyme and tightly binds to Arg192 and Arg445 via electrostatic interactions. Molecular dynamic simulations and computer modeling indicate a movement of the difluoromethylenyl group of the Michael acceptor away from Lys329 upon enzyme-catalyzed tautomerization, leaving it too far away from Lys329 for nucleophilic attack. The enzyme catalyzes its hydrolysis instead) [Sus scrofa]; (S)-3-amino-4-(difluoromethylenyl)cyclopent-1-ene-1-carboxylic acid (a highly potent gamma-aminobutyric acid aminotransferase inactivator for the treatment of addiction, design, synthesis method and mechanism, overview. Enzyme-bound structure analysis shows binding between the enzyme and a stable PLP-inhibitor noncovalent complex, rather than covalent modification, tautomeric forms of the structure of inhibitor-inactivated GABA-AT (eight theoretical tautomers of inhibitor-inactivated GABA-AT)) [Rattus norvegicus, Sus scrofa]; molecular dynamics simulations, design of mechanism-based inhibitors, drug design, overview [Rattus norvegicus, Sus scrofa]; vigabatrin (FDA-approved drug, inactivator of GABA-AT, moderate activity) [Rattus norvegicus, Sus scrofa]
Ki: inihbition kinetics [Rattus norvegicus]
Function: malfunction (inhibition of GABA aminotransferase (GABA-AT), the enzyme that degrades GABA, is a possible strategy for the treatment of substance abuse. The raised GABA levels that occur as a consequence of the inhibition antagonize the rapid release of dopamine in the ventral striatum (nucleus accumbens) that follows an acute challenge by an addictive substance. In addition, increased GABA levels are also known to elicit an anticonvulsant effect in patients with epilepsy) [Sus scrofa, Rattus norvegicus]; physiological function (gamma-aminobutyric acid (GABA) is the major inhibitory neurotransmitter in the central nervous system. The enzyme GABA aminotransferase (GABA-AT) degrades GABA) [Sus scrofa, Rattus norvegicus]
Localisation: mitochondrion [Sus scrofa, Rattus norvegicus]
Source tissue: brain [Sus scrofa]; hippocampus [Sus scrofa]; liver [Rattus norvegicus]; nucleus accumbens [Sus scrofa]
pH optimum: 8.5 (assay at) [Rattus norvegicus]
Temperature optimum: 22 °C (assay at room temperature) [Rattus norvegicus]
Crystal structure: enzyme bound to inhibitor (S)-3-amino-4-(difluoromethylenyl)cyclopent-1-ene-1-carboxylic acid, X-ray diffraction structure determination and analysis at 1.95 A resolution [Sus scrofa]
Names used: ABAT [Sus scrofa]; GABA aminotransferase [Sus scrofa, Rattus norvegicus]; GABA-AT [Sus scrofa, Rattus norvegicus]

Wang, J.X.; Mu, J.D.; Ma, L.X.; Sun, T.Y.; Qian, X.; Yu, W.Y.; Tian, Y.; Song, Y.; Gan, Y.Y.; Guo, M.W.; Ren, X.X.; Li, J.L. Waggle needling wields preferable neuroprotective and anti-spastic effects on post-stroke spasticity rats by attenuating gamma-aminobutyric acid transaminase and enhancing gamma-aminobutyric acid (2020), NeuroReport, 31, 708-716 .
Organisms: Rattus norvegicus, Rattus norvegicus Sprague-Dawley
Protein: Abat (P50554) [Rattus norvegicus, Rattus norvegicus Sprague-Dawley]
Natural substrates and products: 4-aminobutanoate + 2-oxoglutarate -> succinate semialdehyde + L-glutamate [Rattus norvegicus, Rattus norvegicus Sprague-Dawley]
Cofactors: pyridoxal 5'-phosphate [Rattus norvegicus]
Function: malfunction (inhibition of GABAT is known to boost GABA concentration in the brain and thereby alleviates spasticity. Therefore, attenuating GABAT activity and enhancing GABA expression are a promising way to relieve spasticity following stroke. Waggle needling attenuates gamma-aminobutyric acid transaminase expression in the injured brain of rats with post-stroke spasticity comparable to the effect of baclofen) [Rattus norvegicus]; metabolism (GABA transaminase (GABAT) is the key catabolic enzyme of GABA metabolism) [Rattus norvegicus]; physiological function (gamma-aminobutyric acid (GABA) is one of the chief inhibitory neurotransmitters in the central nerve system (CNS), plays pre- or postsynaptic inhibitory effects. GABA transaminase (GABAT) is the key catabolic enzyme of GABA metabolism. The modulation of GABA and its metabolism by acupuncture, particularly waggle needling, might attenuate GABAT and enhance GABA, alleviating post-stroke spasticity) [Rattus norvegicus]
Expression: down-regulated (waggle needling attenuates gamma-aminobutyric acid transaminase expression in the injured brain of rats with post-stroke spasticity) [Rattus norvegicus]
Source tissue: brain [Rattus norvegicus]; neuron [Rattus norvegicus]
Application: medicine (attenuating GABAT activity and enhancing GABA expression are a promising way to relieve spasticity following stroke. The modulation of GABA and its metabolism by acupuncture, particularly waggle needling, might attenuate GABAT and enhance GABA, alleviating post-stroke spasticity. Waggle needling decreases cerebral infarction and alleviates neurological deficits, overview. No significant difference is found between waggle needling group and baclofen group) [Rattus norvegicus]
Names used: ABAT [Rattus norvegicus]; GABA transaminase [Rattus norvegicus]; GABAT [Rattus norvegicus]; gamma-aminobutyric acid transaminase [Rattus norvegicus]

Moschitto, M.J.; Silverman, R.B. Synthesis of (S)-3-amino-4-(difluoromethylenyl)-cyclopent-1-ene-1-carboxylic acid (OV329), a potent inactivator of gamma-aminobutyric acid aminotransferase (2018), Org. Lett., 20, 4589-4592 .
Organisms: Homo sapiens
Protein: ABAT (P80404)
Natural substrates and products: 4-aminobutanoate + 2-oxoglutarate -> succinate semialdehyde + L-glutamate
Cofactors: pyridoxal 5'-phosphate (PLP)
Inhibitors (-): (1S,3S)-3-amino-4-difluoromethylenyl-1-cyclopentanoic acid; (S)-3-amino-4-(difluoromethylenyl)cyclopent-1-ene-1-carboxylic acid (i.e. OV329, synthesis method, overview)
Names used: GABA-AT

Shi, F.; Si, H.; Ni, Y.; Zhang, L.; Li, Y. Transaminase encoded by NCgl2515 gene of Corynebacterium glutamicum ATCC13032 is involved in gamma-aminobutyric acid decomposition (2017), Process Biochem., 55, 55-60 .
Organisms: Corynebacterium glutamicum, Corynebacterium glutamicum ATCC 13032, Corynebacterium glutamicum BCRC 11384, Corynebacterium glutamicum DSM 20300, Corynebacterium glutamicum JCM 1318, Corynebacterium glutamicum LMG 3730, Corynebacterium glutamicum NCIMB 10025
Protein: bioA (P46395), Cgl0462 (Q8NT48) [Corynebacterium glutamicum, Corynebacterium glutamicum ATCC 13032, Corynebacterium glutamicum BCRC 11384, Corynebacterium glutamicum DSM 20300, Corynebacterium glutamicum JCM 1318, Corynebacterium glutamicum LMG 3730, Corynebacterium glutamicum NCIMB 10025]
Natural substrates and products: 4-aminobutanoate + 2-oxoglutarate <=> succinate semialdehyde + L-glutamate [Corynebacterium glutamicum, Corynebacterium glutamicum LMG 3730, Corynebacterium glutamicum BCRC 11384, Corynebacterium glutamicum ATCC 13032, Corynebacterium glutamicum JCM 1318, Corynebacterium glutamicum NCIMB 10025, Corynebacterium glutamicum DSM 20300]; 4-aminobutanoate + pyruvate <=> succinate semialdehyde + L-alanine [Corynebacterium glutamicum, Corynebacterium glutamicum LMG 3730, Corynebacterium glutamicum BCRC 11384, Corynebacterium glutamicum ATCC 13032, Corynebacterium glutamicum JCM 1318, Corynebacterium glutamicum NCIMB 10025, Corynebacterium glutamicum DSM 20300]
Substrates and products: substrate specificity analysis. GABA-T-SSADH coupling activity of GabT-GabD proteins is analyzed and compared with that of NCgl2515-GabD proteins. The GabT-GabD exhibits much higher levels of 2-oxo-dependent GABA-T-SSADH activity (1.25 U/mg) than NCgl2515-GabD, no pyruvate-dependent GABA-T-SSADH activity is detected [Corynebacterium glutamicum, Corynebacterium glutamicum LMG 3730, Corynebacterium glutamicum BCRC 11384, Corynebacterium glutamicum ATCC 13032, Corynebacterium glutamicum JCM 1318, Corynebacterium glutamicum NCIMB 10025, Corynebacterium glutamicum DSM 20300]
Cofactors: pyridoxal 5'-phosphate (PLP) [Corynebacterium glutamicum]
KM: 9.21 mM for 2-oxoglutarate (recombinant enzyme GabT, pH 7.8, 30°C) [Corynebacterium glutamicum]; 10.63 mM for 4-aminobutanoate (recombinant enzyme GabT, pH 7.8, 30°C) [Corynebacterium glutamicum]
kcat: 0.34 s-1 for 2-oxoglutarate (recombinant enzyme GabT, pH 7.8, 30°C) [Corynebacterium glutamicum]; 3.77 s-1 for 4-aminobutanoate (recombinant enzyme GabT, pH 7.8, 30°C) [Corynebacterium glutamicum]
kcat/KM: 0.037 mM-1 s-1 for 2-oxoglutarate (recombinant enzyme GabT, pH 7.8, 30°C) [Corynebacterium glutamicum]; 0.36 mM-1 s-1 for 4-aminobutanoate (recombinant enzyme GabT, pH 7.8, 30°C) [Corynebacterium glutamicum]
Specific activity: 0.03 µmol/min/mg (NCgl2515 activity, with substrate 4-aminobutanoate, pH 8.0, 30°C) [Corynebacterium glutamicum]; 1.34 µmol/min/mg (GABA-T activity, with substrate 4-aminobutanoate, pH 7.8, 30°C) [Corynebacterium glutamicum]
Function: malfunction (deletion of the gabT gene encoding GABA-T cannot prevent GABA from decomposing at neutral pH. An additional transaminase gene, NCgl2515, is deleted in a gabT-deleted GAD strain, but the GABA concentration in this gabT NCgl2515-deleted GAD strain remains unaltered when pH is maintained at pH 7.5-7.8, demonstrating that GABA decomposition is reduced) [Corynebacterium glutamicum]; malfunction (deletion of the gabT gene encoding GABA-T cannot prevent GABA from decomposing at neutral pH. An additional transaminase gene, NCgl2515, is deleted in a gabT-deleted GAD strain, but the GABA concentration in this gabT-deleted GAD strain NCgl2515 remains unaltered when pH is maintained at pH 7.5-8.0, demonstrating that GABA decomposition is reduced) [Corynebacterium glutamicum]; metabolism (unlike GabT, which exhibits high GABA-T activity and utilizes only 2-oxoglutarate as amino acceptor, the purified NCgl2515 protein exhibits very low GABA-T activity only when coupled with succinate-semialdehyde dehydrogenase (SSADH) GabD, but can utilize both 2-oxoglutarate and pyruvate as amino acceptor) [Corynebacterium glutamicum]; metabolism (unlike GabT, which exhibits high GABA-T activity and utilizes only 2-oxoglutarate as amino acceptor, the purified NCgl2515 protein exhibits very low GABA-T activity only when coupled with succinate-semialdehyde dehydrogenase (SSADH), GabD, but can utilize both 2-oxoglutarate and pyruvate as amino acceptor) [Corynebacterium glutamicum]
Variants: construction of the gabT NCgl2515-deleted GAD strain SYN203, deletion of the gabT gene encoding GABA-T, and deletion of the additional transaminase gene, NCgl2515, in a gabT-deleted GAD strain [Corynebacterium glutamicum]; construction of the gabT-deleted GAD strain SYN201, deletion of the gabT gene encoding GABA-T, and deletion of the additional transaminase gene, NCgl2515, in a gabT-deleted GAD strain [Corynebacterium glutamicum]
pH optimum: 7.8 (recombinant GabT) [Corynebacterium glutamicum]; 8 (assay at) [Corynebacterium glutamicum]
Temperature optimum: 30 °C (assay at) [Corynebacterium glutamicum]
Cloning: gene gabT, recombinant expression of His6-tagged enzyme in Escherichia coli strain BL21(DE3) [Corynebacterium glutamicum]; gene NCgl2515, recombinant expression of His6-tagged enzyme in Escherichia coli strain BL21(DE3) [Corynebacterium glutamicum]
Purification: recombinant His6-tagged enzyme from Escherichia coli strain BL21(DE3) by nickel affinity chromatography [Corynebacterium glutamicum]
Names used: bioA [Corynebacterium glutamicum]; GABA transaminase [Corynebacterium glutamicum]; GABA-T [Corynebacterium glutamicum]; GabT [Corynebacterium glutamicum]; cf. EC 2.6.1.62, adenosylmethionine-8-amino-7-oxononanoate aminotransferase [Corynebacterium glutamicum]; NCgl0462 [Corynebacterium glutamicum]; NCgl2515 [Corynebacterium glutamicum]

Nonaka, S.; Someya, T.; Zhou, S.; Takayama, M.; Nakamura, K.; Ezura, H. An Agrobacterium tumefaciens strain with gamma-aminobutyric acid transaminase activity shows an enhanced genetic Transformation Ability in Plants (2017), Sci. Rep., 7, 42649 .
Organisms: Agrobacterium tumefaciens, Agrobacterium tumefaciens C58, Agrobacterium tumefaciens GV2260, Escherichia coli
Protein: A0A5B8KQ12, Atu3000 (Q8UBL5) (A0A5B8KQ12: i.e. Agrobacterium tumefaciens; Atu3000 (Q8UBL5): i.e. Agrobacterium tumefaciens) [Agrobacterium tumefaciens]; Atu3000 (Q8UBL5) (i.e. Agrobacterium tumefaciens) [Agrobacterium tumefaciens C58, Agrobacterium tumefaciens GV2260]; gabT (P22256) [Escherichia coli]
Natural substrates and products: 4-aminobutanoate + 2-oxoglutarate -> succinate semialdehyde + L-glutamate [Escherichia coli, Agrobacterium tumefaciens, Agrobacterium tumefaciens GV2260, Agrobacterium tumefaciens C58]
Substrates and products: 4-aminobutanoate + 2-oxoglutarate -> succinate semialdehyde + L-glutamate (native enzyme Atu3300 shows very low or no GABA transaminase activity) [Agrobacterium tumefaciens, Agrobacterium tumefaciens GV2260, Agrobacterium tumefaciens C58]
Cofactors: pyridoxal 5'-phosphate [Escherichia coli, Agrobacterium tumefaciens]
Function: evolution (enzyme Atu3300 is predicted by Pfam to include an Aminotrans_3 (aminotransferase class-III) domain, which is characteristic of aminotransferases) [Agrobacterium tumefaciens]; physiological function (GabT activity of the recombinant Escherichia coli enzyme expressed in Agrobacterium tumefaciens enhances the T-DNA transfer ability of Agrobacterium tumefaciens) [Escherichia coli]; physiological function (the Agrobacterium tumefaciens ability to mediate inter-kingdom DNA transfer in plant genetic engineering is inhibited by gamm-aminobutyric acid (GABA)) [Agrobacterium tumefaciens]
Variants: Agrobacterium tumefaciens is used to mediate inter-kingdom DNA transfer in plant genetic engineering. Gamma-aminobutyric acid (GABA) is a negative factor in the Agrobacterium-plant interaction, because it inhibits the DNA transfer. Generation of an Agrobacterium tumefaciens strain expressing the Escherichia coli gene gabT, which introduces GABA transaminase activity and the ability to degrade GABA, is achieved to circumvent the inhibitory effect of GABA. GabT activity enhances the T-DNA transfer ability of Agrobacterium tumefaciens [Agrobacterium tumefaciens]
Cloning: gene gabT, recombinant expression in Agrobacterium tumefaciens strain C58 [Escherichia coli]
Application: molecular biology (Agrobacterium tumefaciens is used to mediate inter-kingdom DNA transfer in plant genetic engineering. Gamma-aminobutyric acid (GABA) is a negative factor in the Agrobacterium-plant interaction, because it inhibits the DNA transfer. Generation of an Agrobacterium tumefaciens strain expressing the Escherichia coli gene gabT, which introduces GABA transaminase activity and the ability to degrade GABA, is achieved to circumvent the inhibitory effect of GABA) [Escherichia coli, Agrobacterium tumefaciens]
Names used: Atu3000 [Agrobacterium tumefaciens]; CG010_026395 [Agrobacterium tumefaciens]; GABA transaminase [Escherichia coli, Agrobacterium tumefaciens]; gamma-aminobutyric acid transaminase [Escherichia coli, Agrobacterium tumefaciens]; gatT [Escherichia coli]